Pathway figure: Schematic model of probable pathway of refractoriness of interferonB signal
Paper: Refractoriness of interferon-beta signaling through NOD1 pathway in mouse respiratory epithelial cells using the anticancer xanthone compound. Zaifang Yu, et al. World J Biol Chem. 2013 May 26;4(2):18-29. PMC3652647, F7
Candidate Homo sapiens genes, from OCR of the figure and alias matching: TBK1, NOD1, IRF3
Candidate Mus musculus genes, from OCR of the figure and alias matching: Tbk1, Nod1, Irf3

Caption: Schematic model of probable pathway of refractoriness of interferon-β signal. Previous works have shown that 5,6-dimethylxanthenone-4-acetic acid (DMXAA) can activate TANK-binding kinase1 (TBK1) to initiate interferon (IFN) regulatory factor 3 (IRF3) signaling and nucleotide oligomerization domain 1 (NOD1) that interacts with rip-like interacting caspase-like apoptosis-regulatory protein kinase to activate nuclear factor-κB (NF-κB) signal pathway that regulates production of inflammatory cytokines/chemokines[-]. Our results indicate that DMXAA can induce refractoriness of interferon-β signal through NOD1 tolerance in mouse respiratory epithelial cells.
